Pathway: acetyl-CoA biosynthesis
Organism: Campylobacter fetus subsp. fetus (strain 82-40)

Class: Metabolic intermediate biosynthesis

Sub-pathway: acetyl-CoA from acetate
Step 1 of 2: Acetate kinase, gene ackA (CFF8240_0812), UniProt A0RP54, EC 2.7.2.1
  acetate + ATP = acetyl phosphate + ADP [RHEA:11352]
  Cofactors: Mg(2+), Mn(2+)
  Location: Cytoplasm
  Function: Catalyzes the formation of acetyl phosphate from acetate and ATP. Can also catalyze the reverse reaction.
  Evidence for the pathway: by sequence model
